Organism: Pseudomonas aeruginosa PAO1
Source: PAMDB

## Proteins
Beta-hexosaminidase (nagZ, PA3005); phosphomannomutase AlgC (algC, PA5322)

## Metabolites
D-Lactic acid; Adenosine diphosphate; GDP-4-Dehydro-6-L-deoxygalactose; N-Acetyl-D-glucosamine; Water; NADP; NADPH; Pyrophosphate; Alpha-D-Glucose; Chitobiose; Uridine diphosphate glucose; Ammonium; ADP-glucose; Acetic acid; Hydrogen Ion; Adenosine triphosphate; Galactose 1-phosphate; N-Acetyl-D-Glucosamine 6-Phosphate; Guanosine diphosphate mannose; Glucosamine 6-phosphate; Guanosine triphosphate

Pathway: Amino sugar and nucleotide sugar metabolism II